Pathway figure: XDH and XO Research and Drug Discovery—Personal History
Paper: XDH and XO Research and Drug Discovery—Personal History. Takeshi Nishino, et al. Molecules. 2023 Jun;28(11). PMC10254830, F3
Possible Homo sapiens genes, matched automatically to the figure's text: NT5C2, MTG1, PPAT, COASY, HPRT1, PNP, PPY, IMPA1, BRAP, APRT, MFAP1, ATP8A2, WDTC1, XDH, UOX

Caption: The metabolic pathway of purine metabolism
